Reaction: Hexanoyl-CoA + 2,6-Dichloroindophenol <-> trans-Hex-2-enoyl-CoA + Reduced 2,6-dichlorophenolindophenol (SABIO-RK)

Bos taurus: butyryl-CoA dehydrogenase (EC 1.3.8.1), ACADS (Q3ZBF6). Source: The suicide inactivation of ox liver short-chain acyl-CoA dehydrogenase by propionyl-CoA. Formation of an FAD adduct (PMID 4062874).
  Hexanoyl-CoA + 2,6-Dichloroindophenol => Reduced 2,6-dichlorophenolindophenol + trans-Hex-2-enoyl-CoA; tissue liver; rate law Michaelis-Menten; pH 7.6, 25 °C; kcat 1.35 s^-1